OR2T1 (Homo sapiens): relations recorded in Comparative Toxicogenomics Database
Gene-to-gene relations here were derived automatically, often by joining two papers through a shared chemical. They need not mean that one gene acts on the other.

OR2T1 is affected by 4,4'-sulfonyldiphenol [PMID 31601247]; CGP 52608 [PMID 28238834]; benzo[a]pyrene [PMID 27901495]; bisphenol F [PMID 31601247]; cadmium atom [PMID 35301059]; tebuconazole [PMID 30458266].
OR2T1 is in a complex with RORA.